MNXR204305: reaction in the MetaNetX namespace

Reaction: PMF (MNXM01) [side 1] + chenodeoxycholate (MNXM727182) [side 1] = PMF (MNXM01) [side 2] + chenodeoxycholate (MNXM727182) [side 2]
Mass and charge balanced. Transport between compartments.
Compounds:
- PMF (MNXM01; mnx:PMF), H, charge 1, SMILES [H+]
- chenodeoxycholate (MNXM727182; chebi:36234), C24H39O4, charge -1, SMILES C[C@H](CCC(=O)[O-])[C@H]1CC[C@H]2[C@@H]3[C@H](O)C[C@@H]4C[C@H](O)CC[C@]4(C)[C@H]3CC[C@]12C

The same reaction in each source database:
- VMH BIACt2: h [extracellular] + chenodeoxycholate [extracellular] => h [cytosol] + chenodeoxycholate [cytosol]
- VMH BIACt2pp: h [periplasm] + chenodeoxycholate [periplasm] => h [cytosol] + chenodeoxycholate [cytosol]
